Curated chemical-gene interactions, Comparative Toxicogenomics Database
Organism: Mus musculus

Effects on cell and tissue processes:
- Caffeine inhibits the reaction [the compound results in decreased cell cycle], in Leukocytes, Cell Line, Tumor (PMID 3756902)
- the compound results in decreased cell cycle, in Leukocytes, Cell Line, Tumor (PMID 3756902)
- [Caffeine results in decreased susceptibility to the compound] which results in decreased cell death, in Leukocytes, Cell Line, Tumor (PMID 3756902)
- Trifluoperazine inhibits the reaction [[Caffeine results in decreased susceptibility to the compound] which results in decreased cell death], in Leukocytes, Cell Line, Tumor (PMID 3756902)

Compound: valrubicin (MeSH C016163)
